Curated chemical-gene interactions, Comparative Toxicogenomics Database
Organism: Mus musculus

Interactions in context:
- the compound inhibits the reaction [Lipopolysaccharides results in increased phosphorylation of and results in increased degradation of NFKBIA protein] (PMID 18981583)
- the compound inhibits the reaction [Lipopolysaccharides results in increased expression of NOS2 mRNA] (PMID 18981583)
- the compound inhibits the reaction [Lipopolysaccharides results in increased expression of NOS2 protein] (PMID 18981583)
- the compound inhibits the reaction [Lipopolysaccharides results in increased expression of PTGS2 mRNA] (PMID 18981583)
- the compound inhibits the reaction [Lipopolysaccharides results in increased expression of PTGS2 protein] (PMID 18981583)

Effects on cell and tissue processes:
- the compound inhibits the reaction [Carrageenan results in increased positive regulation of inflammatory response], in Hand (PMID 18981583)
- the compound inhibits the reaction [Lipopolysaccharides results in increased positive regulation of NF-kappaB transcription factor activity], in RAW 264.7 Cells (PMID 18981583)
- the compound inhibits the reaction [[Lipopolysaccharides results in increased positive regulation of nitric oxide biosynthetic process] which results in increased abundance of Nitric Oxide], in RAW 264.7 Cells (PMID 18981583)
- the compound inhibits the reaction [[Lipopolysaccharides results in increased positive regulation of prostaglandin secretion] which results in increased abundance of Dinoprostone], in RAW 264.7 Cells (PMID 18981583)

Compound: prosapogenin D methyl ester (MeSH C533997)
